Synthetic Methods for the Preparation of Conformationally Restricted Analogues of Nicotine
Synthetic Methods for the Preparation of Conformationally Restricted Analogues of Nicotine. Biswajit Panda, et al. Molecules. 2021 Dec;26(24):7544. PMC8706964, SF14

Synthesis of conformationally restricted nicotine analogues 14 and 15 developed in 2004 by Sarkar et al. []. The catalytic species involved in the synthetic pathway are indicated in blue.
